Pathway: chlorophyll biosynthesis (light-independent)
Organism: Cyanidioschyzon merolae (strain NIES-3377 / 10D) (Unicellular red alga)

Class: Porphyrin-containing compound metabolism

Member: Magnesium-protoporphyrin IX monomethyl ester [oxidative] cyclase, gene acsF, UniProt Q85FX6, EC 1.14.13.81
  Mg-protoporphyrin IX 13-monomethyl ester + 3 NADPH + 3 O2 + 2 H(+) = 3,8-divinyl protochlorophyllide a + 3 NADP(+) + 5 H2O [RHEA:33235]
  Cofactors: Fe cation
  Location: Plastid, chloroplast
  Function: Catalyzes the formation of the isocyclic ring in chlorophyll biosynthesis. Mediates the cyclase reaction, which results in the formation of divinylprotochlorophyllide (Pchlide) characteristic of all chlorophylls from magnesium-protoporphyrin IX 13-monomethyl ester (MgPMME).
  Evidence for the pathway: by sequence model
